# L19_leader regulon

Organism: Lactobacillus reuteri JCM 1112
Source: RegPrecise 3
Regulator type: RNA regulatory element
Size: 1 genes in 1 operons
Method: comparative genomics reconstruction; positions are relative to the first gene's start codon

Regulated operons:
- rplS. Element: AACGGTATTCCGCTG... at -61 (score 30.4). Genes: rplS (LAR_1082): LSU ribosomal protein L19p.

Biological process: Ribosome biogenesis
Regulator family: RF00556
Regulog: L19_leader - Lactobacillaceae
